Methionine Metabolism in Escherichia coli ATCC 8739
Subsystem of iEcolC_1368, a genome-scale metabolic model of Escherichia coli ATCC 8739. It holds 14 reactions and 14 genes.

1. S-adenosylhomocysteine nucleosidase, EC 3.2.2.9
   S-Adenosyl-L-homocysteine + H2O → Adenine + S-Ribosyl-L-homocysteine  (cytosol)
   Genes: EcolC_3500

2. S-ribosylhomocysteine cleavage enzyme, EC 4.4.1.21
   S-Ribosyl-L-homocysteine → 4,5-dihydroxy-2,3-pentanedione + L-Homocysteine  (cytosol)
   Genes: EcolC_1020

3. 4,5-dihydroxy-2,3-pentanedione cyclization (spontaneous)
   4,5-dihydroxy-2,3-pentanedione → (2R,4S)-2-methyl-2,4-dihydroxydihydrofuran-3-one  (cytosol)
   Genes: none (spontaneous)

4. (2R,4S)-2-methyl-2,3,3,4-tetrahydroxytetrahydrofuran synthesis (spontaneous)
   H2O + (2R,4S)-2-methyl-2,4-dihydroxydihydrofuran-3-one → (2R,4S)-2-methyl-2,3,3,4-tetrahydroxytetrahydrofuran  (cytosol)
   Genes: none (spontaneous)

5. 4,5-dihydroxy-2,3-pentanedione cyclization (spontaneous)
   4,5-dihydroxy-2,3-pentanedione → H2O + 4-hydroxy-5-methyl-3(2H)-furanone  (cytosol)
   Genes: none (spontaneous)

6. Methionine synthase, EC 2.1.1.13
   5-Methyltetrahydrofolate + L-Homocysteine → H+ + L-Methionine + 5,6,7,8-Tetrahydrofolate  (cytosol)
   Genes: EcolC_4011 or EcolC_4179

7. Methionine adenosyltransferase, EC 2.5.1.6
   ATP + H2O + L-Methionine → S-Adenosyl-L-methionine + Phosphate + Diphosphate  (cytosol)
   Genes: EcolC_0772

8. Methionine oxidation (spontaneous)
   Hydrogen peroxide + L-Methionine → H2O + L-Methionine Sulfoxide  (cytosol)
   Genes: none (spontaneous)

9. L-methionine-S-oxide reductase, EC 1.8.4.14, 1.8.4.13
   L-Methionine Sulfoxide + Reduced thioredoxin → H2O + L-Methionine + Oxidized thioredoxin  (cytosol)
   Genes: (EcolC_3788 and EcolC_1095) or (EcolC_3788 and EcolC_4222) or (EcolC_0165 and EcolC_1095) or (EcolC_0165 and EcolC_4222)

10. Methionine oxidation 2 (spontaneous)
   Hydrogen peroxide + L-Methionine → H2O + L-methionine-R-sulfoxide  (cytosol)
   Genes: none (spontaneous)

11. L-methionine-R-sulfoxide reductase, EC 1.8.4.14
   L-methionine-R-sulfoxide + Reduced thioredoxin → H2O + L-Methionine + Oxidized thioredoxin  (cytosol)
   Genes: (EcolC_1854 and EcolC_1095) or (EcolC_1854 and EcolC_4222)

12. Homoserine O-succinyltransferase, EC 2.3.1.46
   L-Homoserine + Succinyl-CoA → CoA + O-Succinyl-L-homoserine  (cytosol)
   Genes: EcolC_4017

13. O-succinylhomoserine lyase (L-cysteine), EC 2.5.1.48
   L-Cysteine + O-Succinyl-L-homoserine → L-Cystathionine + H+ + Succinate  (cytosol)
   Genes: EcolC_4076

14. Cystathionine b-lyase, EC 4.4.1.8
   L-Cystathionine + H2O → L-Homocysteine + Ammonium + Pyruvate  (cytosol)
   Genes: EcolC_2008 or EcolC_0688

Genes: EcolC_3500, EcolC_2008, EcolC_0688, EcolC_4017, EcolC_0772, EcolC_4011, EcolC_4179, EcolC_3788, EcolC_1095, EcolC_4222, EcolC_0165, EcolC_1854, EcolC_1020, EcolC_4076